Organism: Neisseria meningitidis serogroup A / serotype 4A (strain DSM 15465 / Z2491)

Member: tRNA (guanine-N(7)-)-methyltransferase, gene trmB (NMA1542), UniProt Q9JU19, EC 2.1.1.33
  guanosine(46) in tRNA + S-adenosyl-L-methionine = N(7)-methylguanosine(46) in tRNA + S-adenosyl-L-homocysteine [RHEA:42708]
  Function: Catalyzes the formation of N(7)-methylguanine at position 46 (m7G46) in tRNA.
  Evidence for the pathway: by sequence model

Pathway: N(7)-methylguanine-tRNA biosynthesis (trna modification) in Neisseria meningitidis serogroup A / serotype 4A (strain DSM 15465 / Z2491).
